Organism: Homo sapiens
Source: CORUM
Cell line: in vitro
Purification: gst pull down
Reference: PMID 16531006

Subunits (2):
- ADRA2B (adrenoceptor alpha 2B): Alpha-2B adrenergic receptor
- APLP1 (amyloid beta precursor like protein 1): Amyloid beta precursor like protein 1

Complex: ADRA2B-APLP1 complex
Functions: temperature homeostasis; G protein-coupled receptor signaling pathway; regulation of blood pressure; regulation of adenylate cyclase activity; adrenergic receptor signaling pathway
Drugs: Alpha2-adrenergic receptor agonists exert potent analgesic and sedative/hypnotic effects. Agonist treatment tended to increase the amount of alpha2A-adrenergic receptor associated with APLP1 while coimmunoprecipitations were not affected by the state of receptor phosphorylation or cotransfection of arrestin-3 (PMID: 16531006).
